Pathway figure: Sensing Stemness
Paper: Sensing Stemness. Teresa V. Bowman, et al. Curr Stem Cell Rep. 2021;7(4):219-228. PMC8639566, F1
Automatic matches of the figure's words to Homo sapiens gene names (unchecked): MAVS, TRAF6, IRF7, IRF3, CGAS
Automatic matches of the figure's words to Mus musculus gene names (unchecked): Mavs, Traf6, Irf7, Irf3, Tbk1, Cgas

Caption: A RIG-I-Like receptors (RLRs), such as MDA5 and RIG-I, are activated by numerous cytosolic ligands, such as mitochondrial RNA (mtRNA), 5′-triphosphate RNA, dsRNA, and transposable element transcripts (TEs). cGAS is stimulated in both the cytoplasm and nucleus by several endogenous stimuli, such as micronuclei, mitochondrial DNA (mtDNA), RNA:DNA hybrids, cytosolic chromatin fragments (CCF), naked cytosolic DNA, stalled ribosomes, and most recently RNA. Activation of RLRs promotes oligomerization with the mitochondrial anti-viral signaling protein (MAVS), which triggers activation of kinases like Tank Binding Kinase 1 (TBK1) and IκB kinase ε (IKKε). Stimuli binding to cGAS induces its synthetase activity resulting in production of the second messenger cyclic GMP-AMP (cGAMP). STING activation by cGAMP results in induction of TBK1. Stimulation of either RNA or DNA sensor pathways can ultimately result in the translocation of Interferon Response Factor 3 (IRF3), IRF7, and nuclear factor kappa B (NF-κB) to the nucleus leading to the induction of an IFN response and the secretion of proinflammatory cytokines. Cells possess negative regulators of the sensor pathways including LGP2 and ADAR1 for RLRs and nucleosome tethering and the circular RNA cia-cGAS for nuclear cGAS. B Nucleic acid sensor activation alters stem cell homeostasis in cell-type and context-specific manners. Pathway activation can result in diverse cellular outcomes, such as expansion, exhaustion, senescence, or cell death. Created with BioRender.com
